Curated chemical-gene interactions, Comparative Toxicogenomics Database
Organism: Drosophila melanogaster

The compound results in increased mutagenesis of gene:
- w (PMID 7968576)

Compound: hexazinone (MeSH C025641)
